Organism: Aromatoleum aromaticum (strain DSM 19018 / LMG 30748 / EbN1) (Azoarcus sp. (strain EbN1))

Sub-pathway: malonyl-CoA from acetyl-CoA
Step 1 of 1: Acetyl-coenzyme A carboxylase carboxyl transferase subunit alpha, gene accA (AZOSEA23490), UniProt Q5P2J0, EC 2.1.3.15
  N(6)-carboxybiotinyl-L-lysyl-[protein] + acetyl-CoA = N(6)-biotinyl-L-lysyl-[protein] + malonyl-CoA [RHEA:54728]
  Location: Cytoplasm
  Evidence for the pathway: by sequence model

Pathway: malonyl-CoA biosynthesis (lipid metabolism) in Aromatoleum aromaticum (strain DSM 19018 / LMG 30748 / EbN1) (Azoarcus sp. (strain EbN1)).
